SBML model, repository sybila/biodivine-boolean-models: source.raw


Species
- INSR:INS_complex_neuron: symbol csa2015; levels 0-1; hgnc INS; hgnc 6081; refseq NM_000207; GeneID 3630; Ensembl ENSG00000254647; UniProt P01308 INS; hgnc 6091; Ensembl ENSG00000171105
- EIF4EBP1:EIF4E_complex: symbol csa1511; levels 0-1; hgnc 3288; UniProt Q13541 EIF4EBP1; GeneID 1978; hgnc EIF4EBP1; refseq NM_004095; Ensembl ENSG00000187840; hgnc 3287; GeneID 1977
- PP2A_complex: symbol csa2011; levels 0-1; GeneID 5515; Ensembl ENSG00000113575; refseq NM_002715; UniProt P67775 PPP2CA; hgnc 9299; hgnc PPP2CA; refseq NM_001009552; Ensembl ENSG00000104695
- AMPK_complex: symbol csa1821; levels 0-1; fixed; GO:0031588
- IDE:SNCA_space_protofibril_complex: symbol csa2017; levels 0-1; GeneID 3416; UniProt P14735 IDE; hgnc 5381; refseq NM_004969; Ensembl ENSG00000119912; hgnc IDE
- mTORC2_complex: symbol csa1527; levels 0-1; GO:0031932
- GFRA1:GDNF_complex: symbol csa876; levels 0-1; hgnc 4243; Ensembl ENSG00000151892; hgnc GFRA1; refseq NM_145793; GeneID 2674; UniProt P56159 GFRA1; hgnc 4232; Ensembl ENSG00000168621
- RET:GFRA1:GDNF_complex: symbol csa875; levels 0-1; hgnc 4232; Ensembl ENSG00000168621; GeneID 2668; UniProt P39905 GDNF; hgnc GDNF; refseq NM_000514; hgnc 4243; Ensembl ENSG00000151892
- mTORC1_complex_neuron: symbol csa1832; levels 0-1; GO:0031931
- 4EBP1:AGO2_complex: symbol csa1793; levels 0-1; hgnc 3288; UniProt Q13541 EIF4EBP1; GeneID 1978; hgnc EIF4EBP1; refseq NM_004095; Ensembl ENSG00000187840; refseq NM_012154; hgnc 3263
- protofibril_complex: symbol csa2012; levels 0-1; hgnc 11138; Ensembl ENSG00000145335; hgnc SNCA; refseq NM_000345; UniProt P37840 SNCA; GeneID 6622
- Calcineurin_complex: symbol csa1824; levels 0-1; GO:0005955
- INSR:INS_complex_endocytic_space_vesicle: symbol csa2016; levels 0-1; hgnc INS; hgnc 6081; refseq NM_000207; GeneID 3630; Ensembl ENSG00000254647; UniProt P01308 INS; hgnc 6091; Ensembl ENSG00000171105
- v-ATPase_complex: symbol csa1833; levels 0-1; fixed; GO:0046611
- TFEB:SNCA_complex: symbol csa1830; levels 0-1; hgnc 11138; Ensembl ENSG00000145335; hgnc SNCA; refseq NM_000345; UniProt P37840 SNCA; GeneID 6622; hgnc TFEB; hgnc 11753
- NGF_space_receptor_complex: symbol csa1514; levels 0-1; GeneID 4803; hgnc NGF; UniProt P01138 NGF; Ensembl ENSG00000134259; refseq NM_002506; hgnc 7808; UniProt P04629 NTRK1; hgnc NTRK1
- Ragulator:SLC38A9_complex: symbol csa1822; levels 0-1; Ensembl ENSG00000177058; refseq NM_173514; GeneID 153129; hgnc SLC38A9; UniProt Q8NBW4 SLC38A9; hgnc 26907
- mTORC1_complex_neuron: symbol csa1820; levels 0-1; GO:0031931
- TFEB:14-3-3_complex: symbol csa1823; levels 0-1; InterPro IPR000308; hgnc TFEB; hgnc 11753; refseq NM_001167827; Ensembl ENSG00000112561; GeneID 7942; UniProt P19484 TFEB
- RISC_complex: symbol csa1794; levels 0-1; GO:0016442; refseq NM_012154; hgnc 3263; hgnc AGO2; UniProt Q9UKV8 AGO2; Ensembl ENSG00000123908; GeneID 27161
- TFEB_phosphorylated: symbol sa11348; levels 0-1; hgnc TFEB; hgnc 11753; refseq NM_001167827; Ensembl ENSG00000112561; GeneID 7942; UniProt P19484 TFEB
- AKT1_phosphorylated: symbol sa11347; levels 0-1; GeneID 207; hgnc 391; hgnc AKT1; refseq NM_005163; UniProt P31749 AKT1; Ensembl ENSG00000142208
- PTEN: symbol sa9529; levels 0-1; fixed; hgnc 9588; hgnc PTEN; GeneID 5728; Ensembl ENSG00000171862; refseq NM_000314; UniProt P60484 PTEN
- RPS6KB1: symbol sa9562; levels 0-1; fixed; hgnc 10436; UniProt P23443 RPS6KB1; GeneID 6198; Ensembl ENSG00000108443; hgnc RPS6KB1; refseq NM_003161
- MAPK1: symbol sa11378; levels 0-1; fixed; Ensembl ENSG00000100030; UniProt P28482 MAPK1; hgnc 6871; GeneID 5594; hgnc MAPK1; refseq NM_002745
- SNCA: symbol sa11369; levels 0-1; fixed; hgnc 11138; Ensembl ENSG00000145335; hgnc SNCA; refseq NM_000345; UniProt P37840 SNCA; GeneID 6622
- 14-3-3_Lewy_space_body: symbol sa9480; levels 0-1; fixed; InterPro IPR000308
- NEDD4: symbol sa9566; levels 0-1; fixed; GeneID 4734; refseq NM_198400; UniProt P46934 NEDD4; Ensembl ENSG00000069869; hgnc 7727; hgnc NEDD4
- GFRA1: symbol sa5922; levels 0-1; fixed; hgnc 4243; Ensembl ENSG00000151892; hgnc GFRA1; refseq NM_145793; GeneID 2674; UniProt P56159 GFRA1
- RPS15_phosphorylated: symbol sa11177; levels 0-1; GeneID 6209; UniProt P62841 RPS15; hgnc RPS15; Ensembl ENSG00000115268; hgnc 10388; refseq NM_001018
- Let7_rna: symbol sa11208; levels 0-1; fixed; hgnc MIRLET7A1
- PI3K_space_cascade_phenotype: symbol sa9528; levels 0-1; GO:0014065
- amino_space_acid_simple_molecule: symbol sa11346; levels 0-1; CHEBI:33709
- NGF: symbol sa9582; levels 0-1; fixed; GeneID 4803; hgnc NGF; UniProt P01138 NGF; Ensembl ENSG00000134259; refseq NM_002506; hgnc 7808
- rapamycin_drug: symbol sa11343; levels 0-1; fixed; CHEBI:9168
- NTRK1: symbol sa9583; levels 0-1; fixed; UniProt P04629 NTRK1; hgnc NTRK1; GeneID 4914; hgnc 8031; refseq NM_002529; Ensembl ENSG00000198400
- GDNF: symbol sa5923; levels 0-1; fixed; hgnc 4232; Ensembl ENSG00000168621; GeneID 2668; UniProt P39905 GDNF; hgnc GDNF; refseq NM_000514
- INSR: symbol sa12340; levels 0-1; hgnc 6091; Ensembl ENSG00000171105; UniProt P06213 INSR; hgnc INSR; refseq NM_000208; GeneID 3643
- RPS6KB1_phosphorylated: symbol sa9573; levels 0-1; hgnc 10436; UniProt P23443 RPS6KB1; GeneID 6198; Ensembl ENSG00000108443; hgnc RPS6KB1; refseq NM_003161
- ROS_simple_molecule_default_compartment: symbol sa9565; levels 0-1; fixed; CHEBI:26523
- TFDP1: symbol sa11213; levels 0-1; fixed; Ensembl ENSG00000198176; UniProt Q14186 TFDP1; hgnc TFDP1; GeneID 7027; refseq NM_007111; hgnc 11749
- mir-184*_rna: symbol sa11209; levels 0-1; fixed; hgnc MIR184
- autophagy_phenotype: symbol sa11344; levels 0-1; GO:0006914
- GPCR_space_activity_phenotype: symbol sa9522; levels 0-1; fixed; GO:0004930
- INS_default_compartment: symbol sa12341; levels 0-1; fixed; hgnc INS; hgnc 6081; refseq NM_000207; GeneID 3630; Ensembl ENSG00000254647; UniProt P01308 INS
- DDIT3: symbol sa9483; levels 0-1; fixed; hgnc DDIT3; GeneID 1649; UniProt P35638 DDIT3; hgnc 2726; refseq NM_004083; Ensembl ENSG00000175197; UniProt P0DPQ6 DDIT3
- IRS1_phosphorylated: symbol sa9617; levels 0-1; hgnc 6125; GeneID 3667; refseq NM_005544; UniProt P35568 IRS1; Ensembl ENSG00000169047; hgnc IRS1
- AKT1: symbol sa9491; levels 0-1; GeneID 207; hgnc 391; hgnc AKT1; refseq NM_005163; UniProt P31749 AKT1; Ensembl ENSG00000142208
- IDE_endocytic_space_vesicle: symbol sa12356; levels 0-1; GeneID 3416; UniProt P14735 IDE; hgnc 5381; refseq NM_004969; Ensembl ENSG00000119912; hgnc IDE
- ER_space_stress_phenotype: symbol sa11181; levels 0-1; fixed; GO:0034976
- CCN4: symbol sa9502; levels 0-1; fixed; hgnc 12769; refseq NM_003882; UniProt O95388 CCN4; hgnc CCN4; GeneID 8840; Ensembl ENSG00000104415
- MAPK14_phosphorylated: symbol sa9655; levels 0-1; fixed; Ensembl ENSG00000112062; hgnc 6876; UniProt Q16539 MAPK14; hgnc MAPK14; GeneID 1432; refseq NM_001315
- 14-3-3_neuron: symbol sa11356; levels 0-1; fixed; InterPro IPR000308
- RTK_space_activity_phenotype: symbol sa9498; levels 0-1; GO:0004714
- IGF1R: symbol sa12347; levels 0-1; hgnc 5465; UniProt P08069 IGF1R; Ensembl ENSG00000140443; GeneID 3480; hgnc IGF1R; refseq NM_000875
- EIF4E: symbol sa11182; levels 0-1; fixed; hgnc 3287; GeneID 1977; UniProt P06730 EIF4E; Ensembl ENSG00000151247; hgnc EIF4E; refseq NM_001968
- EIF4EBP1: symbol sa11174; levels 0-1; fixed; hgnc 3288; UniProt Q13541 EIF4EBP1; GeneID 1978; hgnc EIF4EBP1; refseq NM_004095; Ensembl ENSG00000187840
- RET: symbol sa5924; levels 0-1; fixed; GeneID 5979; hgnc 9967; hgnc RET; Ensembl ENSG00000165731; refseq NM_020975; UniProt P07949 RET
- PDPK1: symbol sa9500; levels 0-1; Ensembl ENSG00000140992; GeneID 5170; hgnc 8816; refseq NM_001261816; hgnc PDPK1; UniProt O15530 PDPK1
- IDE_neuron: symbol sa12360; levels 0-1; fixed; GeneID 3416; UniProt P14735 IDE; hgnc 5381; refseq NM_004969; Ensembl ENSG00000119912; hgnc IDE
- ATP_simple_molecule: symbol sa9486; levels 0-1; fixed; CHEBI:15422; PubChem 5957; cas 56-65-5; HMDB HMDB0000538; KEGG C00002
- INS_endocytic_space_vesicle: symbol sa12352; levels 0-1; hgnc INS; hgnc 6081; refseq NM_000207; GeneID 3630; Ensembl ENSG00000254647; UniProt P01308 INS
- AGO2: symbol sa11175; levels 0-1; fixed; refseq NM_012154; hgnc 3263; hgnc AGO2; UniProt Q9UKV8 AGO2; Ensembl ENSG00000123908; GeneID 27161
- LRRK2_neuron: symbol sa11192; levels 0-1; fixed; GeneID 120892; UniProt Q5S007 LRRK2; refseq NM_198578; hgnc 18618; refseq XM_058513; Ensembl ENSG00000188906; hgnc LRRK2
- E2F1: symbol sa11212; levels 0-1; fixed; refseq NM_005225; UniProt Q01094 E2F1; hgnc E2F1; hgnc 3113; GeneID 1869; Ensembl ENSG00000101412
- IGF1: symbol sa12377; levels 0-1; fixed; hgnc 5464; refseq NM_000618; Ensembl ENSG00000017427; UniProt P05019 IGF1; hgnc IGF1; GeneID 3479
- caloric_space_restriction_phenotype: symbol sa11377; levels 0-1; fixed; GO:0061433
- cytosolic_space_calcium_space_ion_space_homeostasis_phenotype: symbol sa9538; levels 0-1; fixed; GO:0051480
- LYNUS_phenotype: symbol sa11357; levels 0-1; fixed
- PRKCD: symbol sa11389; levels 0-1; fixed; hgnc PRKCD; UniProt Q05655 PRKCD; GeneID 5580; Ensembl ENSG00000163932; hgnc 9399; refseq NM_001316327
- Ca2+_ion: symbol sa11350; levels 0-1; CHEBI:29108
- ROCK2: symbol sa9521; levels 0-1; fixed; Ensembl ENSG00000134318; GeneID 9475; hgnc 10252; hgnc ROCK2; refseq NM_001321643; UniProt O75116 ROCK2
- translation_phenotype: symbol sa11173; levels 0-1; GO:0006412
- ROS_simple_molecule_neuron: symbol sa11371; levels 0-1; fixed; CHEBI:26523
- GSK3B: symbol sa11365; levels 0-1; hgnc GSK3B; GeneID 2932; Ensembl ENSG00000082701; hgnc 4617; UniProt P49841 GSK3B; refseq NM_001146156
- EIF4EBP1_phosphorylated: symbol sa11188; levels 0-1; hgnc 3288; UniProt Q13541 EIF4EBP1; GeneID 1978; hgnc EIF4EBP1; refseq NM_004095; Ensembl ENSG00000187840
- EIF2A_phosphorylated: symbol sa11180; levels 0-1; GeneID 83939; hgnc 3254; refseq NM_032025; Ensembl ENSG00000144895; hgnc EIF2A; UniProt Q9BY44 EIF2A
- LRRK2_neuron: symbol sa11179; levels 0-1; GeneID 120892; UniProt Q5S007 LRRK2; refseq NM_198578; hgnc 18618; refseq XM_058513; Ensembl ENSG00000188906; hgnc LRRK2
- Akt_space_pathway_phenotype: symbol sa6094; levels 0-1; GO:0043491
- proteolysis_phenotype: symbol sa11197; levels 0-1; GO:0030162
- EIF2AK3: symbol sa11376; levels 0-1; hgnc 3255; Ensembl ENSG00000172071; hgnc EIF2AK3; UniProt Q9NZJ5 EIF2AK3; GeneID 9451; refseq NM_004836
- PHLPP1: symbol sa9482; levels 0-1; fixed; hgnc 20610; Ensembl ENSG00000081913; hgnc PHLPP1; refseq NM_194449; UniProt O60346 PHLPP1; GeneID 23239
- ERK1_space_and_space_ERK2_space_cascade_phenotype: symbol sa8286; levels 0-1; GO:0070371
- neuron_space_death_phenotype: symbol sa11199; levels 0-1; GO:1901216
- MCOLN1: symbol sa11352; levels 0-1; UniProt Q9GZU1 MCOLN1; hgnc 13356; refseq NM_020533; GeneID 57192; hgnc MCOLN1; Ensembl ENSG00000090674

Logical rules
- INSR:INS_complex_neuron: level 1 if sa12340 = 1 and sa12341 = 1; otherwise 0
   inputs: INSR (activates), INS_default_compartment (activates)
   PMID 25813876
- EIF4EBP1:EIF4E_complex: level 1 if sa11182 = 1 and sa11174 = 1; otherwise 0
   inputs: EIF4E (activates), EIF4EBP1 (activates)
   PMID 22378780, PMID 22610403, PMID 18701920, PMID 21159966
- PP2A_complex: level 1 if csa2012 = 0; otherwise 0
   inputs: protofibril_complex (inhibits)
   PMID 25813876
- IDE:SNCA_space_protofibril_complex: level 1 if sa12360 = 1 and csa2012 = 1; otherwise 0
   inputs: IDE_neuron (activates), protofibril_complex (activates)
   PMID 26228656
- mTORC2_complex: level 1 if sa9562 = 0; otherwise 0
   inputs: RPS6KB1 (inhibits)
   PMID 19963289
- GFRA1:GDNF_complex: level 1 if sa5922 = 1 and sa5923 = 1; otherwise 0
   inputs: GFRA1 (activates), GDNF (activates)
   PMID 21144600
- RET:GFRA1:GDNF_complex: level 1 if csa876 = 1 and sa5924 = 1; otherwise 0
   inputs: GFRA1:GDNF_complex (activates), RET (activates)
   PMID 23220632, PMID 26555190, PMID 21144600
- mTORC1_complex_neuron (csa1832): level 1 if csa1820 = 1 and sa11357 = 1; otherwise 0
   inputs: mTORC1_complex_neuron (csa1820) (activates), LYNUS_phenotype (activates)
   PMID 27621362, PMID 26968346
- 4EBP1:AGO2_complex: level 1 if sa11188 = 1 and sa11175 = 1 and sa11179 = 1; otherwise 0
   inputs: EIF4EBP1_phosphorylated (activates), AGO2 (activates), LRRK2_neuron (sa11179) (activates)
   PMID 20671708
- protofibril_complex: level 1 if sa11369 = 1; otherwise 0
   inputs: SNCA (activates)
   PMID 25813876
- Calcineurin_complex: level 1 if sa11350 = 1 or sa11350 = 1; otherwise 0
   inputs: Ca2+_ion (activates)
   PMID 26813791, PMID 27299292, PMID 25720963, PMID 26000950
- INSR:INS_complex_endocytic_space_vesicle: level 1 if csa2015 = 1; otherwise 0
   inputs: INSR:INS_complex_neuron (activates)
- TFEB:SNCA_complex: level 1 if sa11369 = 1 and sa11348 = 1; otherwise 0
   inputs: SNCA (activates), TFEB_phosphorylated (activates)
   PMID 23610405, PMID 27299292
- NGF_space_receptor_complex: level 1 if sa9582 = 1 and sa9583 = 1; otherwise 0
   inputs: NGF (activates), NTRK1 (activates)
   PMID 25250333, PMID 12913110
- Ragulator:SLC38A9_complex: level 1 if csa1833 = 1; otherwise 0
   inputs: v-ATPase_complex (activates)
   PMID 27621362, PMID 27197071
- mTORC1_complex_neuron (csa1820): level 1 if sa11347 = 1 or sa11346 = 1 or sa11343 = 0 or csa1821 = 0 or csa1832 = 1 and csa1822 = 1; otherwise 0
   inputs: AKT1_phosphorylated (activates), amino_space_acid_simple_molecule (activates), rapamycin_drug (inhibits), AMPK_complex (inhibits), mTORC1_complex_neuron (csa1832) (activates), Ragulator:SLC38A9_complex (activates)
   PMID 19143635, PMID 23802099, PMID 21307646, PMID 27621362, PMID 23361334, PMID 26968346
- TFEB:14-3-3_complex: level 1 if sa11348 = 1 and sa11356 = 1 and sa11365 = 1; otherwise 0
   inputs: TFEB_phosphorylated (activates), 14-3-3_neuron (activates), GSK3B (activates)
   PMID 22692423, PMID 27299292, PMID 22576015
- RISC_complex: level 1 if sa11175 = 1 and sa11209 = 1 and sa11208 = 1 and sa11179 = 0; otherwise 0
   inputs: AGO2 (activates), mir-184*_rna (activates), Let7_rna (activates), LRRK2_neuron (sa11179) (inhibits)
   PMID 20671708, PMID 23600457
- TFEB_phosphorylated: level 1 if (csa1820 = 1 or sa11378 = 1) and csa1824 = 0; otherwise 0
   inputs: Calcineurin_complex (inhibits), mTORC1_complex_neuron (csa1820) (activates), MAPK1 (activates)
   PMID 22517549, PMID 25720963, PMID 21680833, PMID 22692423, PMID 22343943, PMID 26000950
- AKT1_phosphorylated: level 1 if (sa9500 = 1 or csa1527 = 1 or sa6094 = 1) and sa9491 = 1 and sa9521 = 0; otherwise 0
   inputs: AKT1 (activates), PDPK1 (activates), ROCK2 (inhibits), mTORC2_complex (activates), Akt_space_pathway_phenotype (activates)
   PMID 21303898, PMID 25009465, PMID 24466133, PMID 25324725, PMID 23802099, PMID 19118169
- RPS15_phosphorylated: level 1 if sa11179 = 1; otherwise 0
   inputs: LRRK2_neuron (sa11179) (activates)
   PMID 24725399, PMID 24725412
- PI3K_space_cascade_phenotype: level 1 if csa1514 = 1 or sa9617 = 1 or sa9538 = 1 or sa9502 = 1 or csa875 = 1 or sa9498 = 1 or sa9529 = 0 or sa9522 = 1; otherwise 0
   inputs: NGF_space_receptor_complex (activates), IRS1_phosphorylated (activates), cytosolic_space_calcium_space_ion_space_homeostasis_phenotype (activates), CCN4 (activates), RET:GFRA1:GDNF_complex (activates), RTK_space_activity_phenotype (activates), PTEN (inhibits), GPCR_space_activity_phenotype (activates)
   PMID 25250333, PMID 21303898, PMID 19861158, PMID 19963289, PMID 18287535, PMID 20146080
- amino_space_acid_simple_molecule: level 1 if sa11344 = 1; otherwise 0
   inputs: autophagy_phenotype (activates)
   PMID 26968346
- INSR: level 1 if csa2016 = 1; otherwise 0
   inputs: INSR:INS_complex_endocytic_space_vesicle (activates)
- RPS6KB1_phosphorylated: level 1 if csa2011 = 0 or sa9562 = 1 and csa1820 = 1; otherwise 0
   inputs: PP2A_complex (inhibits), RPS6KB1 (activates), mTORC1_complex_neuron (csa1820) (activates)
   PMID 25813876, PMID 21329690
- autophagy_phenotype: level 1 if csa1821 = 1 or sa11192 = 1; otherwise 0
   inputs: AMPK_complex (activates), LRRK2_neuron (sa11192) (activates)
   PMID 26968346, PMID 20526321, PMID 24725399, PMID 23813973, PMID 22407749
- IRS1_phosphorylated: level 1 if sa12347 = 1 or csa2015 = 1 or (sa9655 = 1 or sa9573 = 1 or csa2012 = 1) and sa9617 = 1 and csa2011 = 0; otherwise 0
   inputs: IGF1R (activates), INSR:INS_complex_neuron (activates), IRS1_phosphorylated (activates), MAPK14_phosphorylated (activates), RPS6KB1_phosphorylated (activates), PP2A_complex (inhibits), protofibril_complex (activates)
   PMID 25813876, PMID 20548331, PMID 18287535, PMID 25813876, PMID 20548331, PMID 18287535
- AKT1: level 1 if (sa9482 = 1 or sa9483 = 1) and sa11347 = 1 and sa9486 = 0; otherwise 0
   inputs: AKT1_phosphorylated (activates), PHLPP1 (activates), ATP_simple_molecule (inhibits), DDIT3 (activates)
   PMID 21303898, PMID 21711983, PMID 23802099, PMID 22761832, PMID 24285894
- IDE_endocytic_space_vesicle: level 1 if csa2017 = 1; otherwise 0
   inputs: IDE:SNCA_space_protofibril_complex (activates)
   PMID 26228656
- RTK_space_activity_phenotype: level 1 if csa875 = 1 or sa12347 = 1; otherwise 0
   inputs: RET:GFRA1:GDNF_complex (activates), IGF1R (activates)
   PMID 21144600, PMID 19963289
- IGF1R: level 1 if sa9566 = 0 or sa9565 = 0 or sa12341 = 1 or sa12377 = 1; otherwise 0
   inputs: NEDD4 (inhibits), ROS_simple_molecule_default_compartment (inhibits), INS_default_compartment (activates), IGF1 (activates)
   PMID 22875931, PMID 16877542, PMID 19861158, PMID 25813876, PMID 20548331, PMID 18287535
- PDPK1: level 1 if sa9528 = 1; otherwise 0
   inputs: PI3K_space_cascade_phenotype (activates)
   PMID 25009465, PMID 23151077, PMID 19963289, PMID 20842175
- INS_endocytic_space_vesicle: level 1 if csa2016 = 1; otherwise 0
   inputs: INSR:INS_complex_endocytic_space_vesicle (activates)
- Ca2+_ion: level 1 if sa11352 = 1 or sa11376 = 1; otherwise 0
   inputs: MCOLN1 (activates), EIF2AK3 (activates)
   PMID 25720963, PMID 26000950, PMID 27299292, PMID 26813791
- translation_phenotype: level 1 if sa11177 = 1 or sa11182 = 1 or sa9573 = 1 or sa11180 = 0 or sa11212 = 1 or sa11213 = 1; otherwise 0
   inputs: RPS15_phosphorylated (activates), EIF4E (activates), RPS6KB1_phosphorylated (activates), EIF2A_phosphorylated (inhibits), E2F1 (activates), TFDP1 (activates)
   PMID 24725399, PMID 24725412, PMID 22378780, PMID 22610403, PMID 18701920, PMID 21159966
- GSK3B: level 1 if sa11389 = 0; otherwise 0
   inputs: PRKCD (inhibits)
   PMID 27617930
- EIF4EBP1_phosphorylated: level 1 if (sa11179 = 1 or csa1820 = 1) and sa11174 = 1; otherwise 0
   inputs: EIF4EBP1 (activates), LRRK2_neuron (sa11179) (activates), mTORC1_complex_neuron (csa1820) (activates)
   PMID 23082216, PMID 20090955, PMID 18701920, PMID 21159966
- EIF2A_phosphorylated: level 1 if sa11181 = 1; otherwise 0
   inputs: ER_space_stress_phenotype (activates)
   PMID 22539924, PMID 23804767, PMID 17254549, PMID 24353213
- LRRK2_neuron (sa11179): level 1 if sa11192 = 1 or sa11192 = 1 or sa11192 = 1; otherwise 0
   inputs: LRRK2_neuron (sa11192) (activates)
   PMID 20671708, PMID 20671708, PMID 25899482, PMID 24725412, PMID 22988863, PMID 25251388
- Akt_space_pathway_phenotype: level 1 if csa875 = 1 or sa11369 = 0; otherwise 0
   inputs: RET:GFRA1:GDNF_complex (activates), SNCA (inhibits)
   PMID 26555190, PMID 21144600, PMID 23220632
- proteolysis_phenotype: level 1 if sa11192 = 1; otherwise 0
   inputs: LRRK2_neuron (sa11192) (activates)
   PMID 22407749
- EIF2AK3: level 1 if sa11181 = 1; otherwise 0
   inputs: ER_space_stress_phenotype (activates)
   PMID 27299292, PMID 26813791
- ERK1_space_and_space_ERK2_space_cascade_phenotype: level 1 if sa11369 = 0 or csa875 = 1; otherwise 0
   inputs: SNCA (inhibits), RET:GFRA1:GDNF_complex (activates)
   PMID 23220632, PMID 26555190, PMID 21144600
- neuron_space_death_phenotype: level 1 if sa11343 = 0 or sa11173 = 1; otherwise 0
   inputs: rapamycin_drug (inhibits), translation_phenotype (activates)
   PMID 19684592, PMID 24725399, PMID 19684592, PMID 24725412
- MCOLN1: level 1 if sa11377 = 1 or sa11371 = 1; otherwise 0
   inputs: caloric_space_restriction_phenotype (activates), ROS_simple_molecule_neuron (activates)
   PMID 27621362, PMID 27357649